# Sodium thiosalicylate
KEGG drug D00971
Also called: Thiosalicylic acid sodium salt; Rexolate (TN)

Properties
Formula: C7H5O2S. Na
Exact mass: 175.9908
Mol weight: 176.17

Efficacy
Analgesic, Anti-inflammatory

Class
Anti-inflammatory
DG01504  Nonsteroidal anti-inflammatory drug (NSAID)
DG01909  Anti-inflammatory drug, salicylic acid derivatives

Classification
Drug groups > Anti-inflammatory > DG01504  Nonsteroidal anti-inflammatory drug (NSAID) > DG01909  Anti-inflammatory drug, salicylic acid derivatives > DG01920  Thiosalicylic acid

Comment
Same as: C08171
Chemical structure group: DG01920

Cross-references
CAS: 134-23-6
PubChem: 7848034
ChEBI: 9182
LigandBox: D00971
NIKKAJI: J26.962J
